Kinetic measurements of one enzymatic reaction
Burkholderia xenovorans LB400: 4-hydroxy-2-oxovalerate aldolase (EC 4.1.3.39), bphI (P51015). Source: Comparison of two metal-dependent pyruvate aldolases related by convergent evolution: substrate specificity, kinetic mechanism, and substrate channeling (PMID 20364820).
  forward direction; cofactor Mn2+
  values for wildtype BphI, pH 8.0, 25.0 °C: kcat/Km(2-Methylpropanal) 0.5 M^-1 s^-1
Escherichia coli: Aldehyde-lyases (EC 4.1.2), hpcH (Q47098). Source: Comparison of two metal-dependent pyruvate aldolases related by convergent evolution: substrate specificity, kinetic mechanism, and substrate channeling (PMID 20364820).
  forward direction; cofactor Co2+; rate law Michaelis-Menten; recombinant; pH 8, 25 °C; concentration(Co2+) 0.002 M, concentration(unknown compound) 0.0077 mg/ml, concentration(Pyruvate) 0.1 M, Km(2-Methylpropanal) 0.0738 ± 0.0062 M, kcat 64.9 ± 2.7 s^-1, kcat/Km(2-Methylpropanal) 900 ± 100 M^-1 s^-1

Reaction: Pyruvate + 2-Methylpropanal <-> 4-Hydroxy-2-oxo-5-methylhexanoate (SABIO-RK)
MetaNetX Reaction: MNXR131746